EC 2.7.7.70: D-glycero-beta-D-manno-heptose 1-phosphate adenylyltransferase (BRENDA)
KEGG pathways: Lipopolysaccharide biosynthesis
MetaCyc pathways: ADP-L-glycero-beta-D-manno-heptose biosynthesis

Wang, L.; Huang, H.; Nguyen, H.H.; Allen, K.N.; Mariano, P.S.; Dunaway-Mariano, D. Divergence of biochemical function in the HAD superfamily: D-glycero-D-manno-heptose-1,7-bisphosphate phosphatase (GmhB) (2010), Biochemistry, 49, 1072-1081.
Organisms: Bordetella bronchiseptica
Protein: BB4463 (Q7WF17) (bifunctional protein hldE includes: D-beta-D-heptose 7-phosphate kinase and D-beta-D-heptose 1-phosphate adenosyltransferase)
Natural substrates and products: D-glycero-beta-D-manno-heptose 1-phosphate + ATP -> ADP-D-glycero-beta-D-manno-heptose + diphosphate
Substrates and products: D-glycero-beta-D-manno-heptose 1-phosphate + ATP -> ADP-D-glycero-beta-D-manno-heptose + diphosphate (no product is obtained when GTP, UTP or CTP is substituted for ATP)
Names used: D-glycero-D-manno-heptose-1beta-phosphate adenylyltransferase

Valvano, M.A.; Marolda, C.L.; Bittner, M.; Glaskin-Clay, M.; Simon, T.L.; Klena, J.D. The rfaE gene from Escherichia coli encodes a bifunctional protein involved in biosynthesis of the lipopolysaccharide core precursor ADP-L-glycero-D-manno-heptose (2000), J. Bacteriol., 182, 488-497.
Organisms: Escherichia coli, Salmonella enterica subsp. enterica serovar Typhimurium
Protein: hldE (P76658) (bifunctional protein hldE includes: D-beta-D-heptose 7-phosphate kinase and D-beta-D-heptose 1-phosphate adenosyltransferase) [Escherichia coli]; hldE (Q7CPR9) (bifunctional protein hldE includes: D-beta-D-heptose 7-phosphate kinase and D-beta-D-heptose 1-phosphate adenosyltransferase) [Salmonella enterica subsp. enterica serovar Typhimurium]
Natural substrates and products: rfaE encodes a bifunctional protein. It is proposed that domain I is involved in the synthesis of D-glycero-D-manno-heptose 1-phosphate, whereas domain II catalyzes the ADP transfer to form ADP-D-glycero-D-manno-heptose [Escherichia coli]

Kneidinger, B.; Marolda, C.; Graninger, M.; Zamyatina, A.; McArthur, F.; Kosma, P.; Valvano, M.A.; Messner, P. Biosynthesis pathway of ADP-L-glycero-beta-D-manno-heptose in Escherichia coli (2002), J. Bacteriol., 184, 363-369.
Organisms: Escherichia coli
Protein: hldE (P76658) (bifunctional protein hldE includes: D-beta-D-heptose 7-phosphate kinase and D-beta-D-heptose 1-phosphate adenosyltransferase)
Natural substrates and products: D-glycero-beta-D-manno-heptose 1-phosphate + ATP -> ADP-D-glycero-beta-D-manno-heptose + diphosphate (synthesis of ADP-D-beta-D-heptose in Escherichia coli requires three proteins, GmhA (sedoheptulose 7-phosphate isomerase), HldE (bifunctional D-beta-D-heptose 7-phosphate kinase/D-beta-D-heptose 1-phosphate adenylyltransferase), and GmhB (D,D-heptose 1,7-bisphosphate phosphatase))
Substrates and products: D-glycero-beta-D-manno-heptose 1-phosphate + ATP -> ADP-D-glycero-beta-D-manno-heptose + diphosphate
Names used: D-beta-D-heptose 7-phosphate kinase/D-beta-D-heptose 1-phosphate adenylyltransferase (bifunctional enzyme)

Valvano, M.A.; Messner, P.; Kosma, P. Novel pathways for biosynthesis of nucleotide-activated glycero-manno-heptose precursors of bacterial glycoproteins and cell surface polysaccharides (2002), Microbiology, 148, 1979-1989.
Organisms: Escherichia coli
Natural substrates and products: D-glycero-beta-D-manno-heptose 1-phosphate + ATP -> ADP-D-glycero-beta-D-manno-heptose + diphosphate
Substrates and products: D-glycero-beta-D-manno-heptose 1-phosphate + ATP -> ADP-D-glycero-beta-D-manno-heptose + diphosphate (bifunctional D-beta-D-heptose-7-phosphate kinase/D-beta-dheptose-1-phosphate adenylyltransferase. Based on genomic sequence comparisons, bifunctional proteins are predicted to be present in several Gram-negative microorganisms, including Agrobacterium tumefaciens, Buchnera sp., Caulobacter crescentus, Salmonella typhimurium, Salmonella typhi, Vibrio cholerae, Yersinia pestis, Haemophilus influenzae, Helicobacter pylori and Pseudomonas aeruginosa. In contrast, individual genes encoding domains I and II independently are found in Ralstonia eutropha, Neisseria meningitidis and Neisseria gonorrhoeae. In these cases, it is proposed to use the nomenclature hldA and hldC to indicate the individual kinase- and adenylyltransferase-encoding genes, respectively)
Subunits: x * 55000, SDS-PAGE; the N-terminal domain I spans amino acids 1-318 and shares structural features with members of the ribokinase family. The C-terminal domain II, which spans amino acids 344-477, has all the conserved features of the cytidylyltransferase superfamily
Molecular weight: 55000 Da (x * 55000, SDS-PAGE)
Names used: bifunctional D-beta-D-heptose-7-phosphate kinase/D-beta-dheptose-1-phosphate adenylyltransferase

Park, J.; Kim, H.; Kim, S.; Lee, D.; Shin, D.H. Expression and crystallographic studies of D-glycero-beta-D-manno-heptose-1-phosphate adenylyltransferase from Burkholderia pseudomallei (2017), Acta Crystallogr. Sect. F, 73, 90-94 .
Organisms: Burkholderia pseudomallei, Burkholderia pseudomallei K96243
Protein: BPSL0395 (Q63XZ4) [Burkholderia pseudomallei, Burkholderia pseudomallei K96243]
Natural substrates and products: D-glycero-beta-D-manno-heptose 1-phosphate + ATP -> ADP-D-glycero-beta-D-manno-heptose + diphosphate [Burkholderia pseudomallei, Burkholderia pseudomallei K96243]
Metals and ions: Mg2+ (required) [Burkholderia pseudomallei]
Function: metabolism (D-glycero-beta-D-manno-heptose-1-phosphate adenylyltransferase (HldC) is the fourth enzyme of the ADP-1-glycero-beta-D-manno-heptose biosynthesis pathway, which produces an essential carbohydrate comprising the inner core of lipopolysaccharide) [Burkholderia pseudomallei]
Subunits: x * 19000, recombinant His6-tagged SeMet-labeled enzyme, SDS-PAGE [Burkholderia pseudomallei]
Crystal structure: purified SeMet-labeled enzyme containing a noncleavable N-terminal His6-tag, hanging drop vapour diffusion method, mixing of 800 nl of 10 mg/ml protein in 20 mM Tris-HCl, pH 8.0, and 0.35 M NaCl with 800 nl of reservoir solution containing 0.1 M HEPES, pH 7.0, 20% w/v PEG 3350, and 8.5 mM n-octyl-beta-D-thiomaltoside, and equilibration over 0.05 ml of reservoir solution, room temperature, method optimization, X-ray diffraction structure determination and analysis at 2.80 A resolution, rod-shaped crystals, automated model building [Burkholderia pseudomallei]
Cloning: gene hldC, recombinant expression of noncleavably N-terminally His6-tagged SeMet-labeled BpHldC in Escherichia coli strain B834(DE3) [Burkholderia pseudomallei]
Purification: recombinant N-terminally His6-tagged SeMet-labeled BpHldC from Escherichia coli strain B834(DE3) by nickel affinity and anion exchange chromatography to about 99% purity [Burkholderia pseudomallei]
Names used: D-glycero-beta-D-manno-heptose-1-phosphate adenylyltransferase [Burkholderia pseudomallei]; HldC [Burkholderia pseudomallei]

Park, J.; Kim, H.; Kim, S.; Lee, D.; Kim, M.S.; Shin, D.H. Crystal structure of D-glycero-beta-D-manno-heptose-1-phosphate adenylyltransferase from Burkholderia pseudomallei (2018), Proteins, 86, 124-131 .
Organisms: Burkholderia pseudomallei, Burkholderia pseudomallei K96243
Protein: BPSL0395 (Q63XZ4) [Burkholderia pseudomallei, Burkholderia pseudomallei K96243]
Natural substrates and products: D-glycero-beta-D-manno-heptose 1-phosphate + ATP -> ADP-D-glycero-beta-D-manno-heptose + diphosphate [Burkholderia pseudomallei, Burkholderia pseudomallei K96243]
Function: evolution (BpHldC belongs to the nucleotidyltransferase alpha/beta phosphodiesterase superfamily sharing a common Rossmann-like alpha/beta fold with a conserved T/HXGH sequence motif. The invariant catalytic key residues of BpHldC indicate that the core catalytic mechanism of BpHldC may be similar to that of other closest homologues) [Burkholderia pseudomallei]; metabolism (D-glycero-beta-D-manno-heptose-1-phosphate adenylyltransferase (HldC) is the fourth enzyme of the ADP-1-glycero-beta-D-manno-heptose biosynthesis pathway, which produces an essential carbohydrate comprising the inner core of lipopolysaccharide) [Burkholderia pseudomallei]; the crystal structure of BpHldC belongs to the nucleotidyltransferase alpha/beta phosphodiesterase superfamily sharing a common Rossmann-like alpha/beta fold with a conserved T/HXGH sequence motif. The invariant catalytic key residues of BpHldC indicate that the core catalytic mechanism of BpHldC may be similar to that of other closest homologues. Intriguingly, a reorientation of the C-terminal helix seems to guide open and close states of the active site for the catalytic reaction. Active site structure analysis and structure comparisons, overview. Catalytic mechanism is inferred from the sequence and structure analysis: general, the first requirement of the nucleotidyl transfer reaction in the superfamily is to bring NTP and substrate in the proper orientation. The residues on the T/HXGH motif, flap domain and initial portion of alpha7 helix accomplish the condition by making interaction with the phosphate moieties of NTP and stabilizing the highly charged pentacovalent transition state. The catalytic activity of BpHldC may also require an adequate position of b-H1P in the correct orientation. Then, the phosphate moiety of beta-H1P undergoes nucleophilic attack on the alpha-phosphate of the ATP in an in-line displacement mechanism. The formation of the stable transition state by the key basic residues (His 40, Lys69) is presumed to be essential in the catalytic mechanism as shown in other family members [Burkholderia pseudomallei]
Subunits: dimer (the wild-type overall architecture belongs to a three layer (alpha/beta/alpha) sandwich structure with a central beta-sheet topology followed by a C-terminal helix through a flexible loop. There are four protomers in the unit cell and all of them exist in a dimeric form. The different contacts of two dimeric pairs are presumed to be originated from different crystal packing environment. It implies inherent flexibility of the hinge loop connecting the C-terminal helix. The N-terminal domain of BpHldC is attached to the main catalytic domain by forming hydrophobic core consisting of Leu15, Ile55, Val95, Leu105, and Val109. The C-terminal helix domain seems to be connected to the main catalytic domain by a hinge loop in the superfamily) [Burkholderia pseudomallei]
Crystal structure: purified SeMet-labeled and wild-type His6-tagged enzymes are crystallized from 0.1 M HEPES, pH 7.0, 20% w/v PEG 3350, 8.5 mM n-octyl-beta-D-thiomaltoside, and from 0.1 M MES, pH 6.5, 15% w/v PEG 3350, and 6-cyclohexyl-L-hexyl-beta-D-maltoside, respectively, hanging drop vapour diffusion method, X-ray diffraction structure determination and analysis at 2.80 A and 2.40 A resolution, respectively, modeling, the refined model of SeMet-BpHldC is used as a search model for molecular replacement (MR) to solve the structure of native BpHldC [Burkholderia pseudomallei]
Names used: D-glycero-beta-D-manno-heptose-1-phosphate adenylyltransferase [Burkholderia pseudomallei]; HldC [Burkholderia pseudomallei]